Curated chemical-gene interactions, Comparative Toxicogenomics Database
Organism: Mus musculus

The compound results in increased expression of mRNA:
- Il6 (PMID 9657254)

Interactions in context:
- the compound binds to and results in increased activity of HRH2 protein (PMID 9657254)
- HRH2 protein promotes the reaction [the compound results in increased expression of IL6 mRNA] (PMID 9657254)
- the compound inhibits the reaction [[Tetradecanoylphorbol Acetate co-treated with Ionomycin] results in increased expression of IFNG protein] (PMID 19277450)
- Famotidine inhibits the reaction [the compound inhibits the reaction [[Tetradecanoylphorbol Acetate co-treated with Ionomycin] results in increased expression of IFNG protein]] (PMID 19277450)
- the compound inhibits the reaction [[Tetradecanoylphorbol Acetate co-treated with Ionomycin] results in increased expression of IL2 protein] (PMID 19277450)
- Famotidine inhibits the reaction [the compound inhibits the reaction [[Tetradecanoylphorbol Acetate co-treated with Ionomycin] results in increased expression of IL2 protein]] (PMID 19277450)
- the compound inhibits the reaction [[Tetradecanoylphorbol Acetate co-treated with Ionomycin] results in increased expression of IL4 protein] (PMID 19277450)
- Famotidine inhibits the reaction [the compound inhibits the reaction [[Tetradecanoylphorbol Acetate co-treated with Ionomycin] results in increased expression of IL4 protein]] (PMID 19277450)
- the compound binds to and results in increased activity of TNF protein (PMID 9088875)
- the compound inhibits the reaction [Lipopolysaccharides results in increased expression of TNF protein] (PMID 9088875)
- the compound inhibits the reaction [[Tetradecanoylphorbol Acetate co-treated with Ionomycin] results in increased expression of TNF protein] (PMID 19277450)
- Famotidine inhibits the reaction [the compound inhibits the reaction [[Tetradecanoylphorbol Acetate co-treated with Ionomycin] results in increased expression of TNF protein]] (PMID 19277450)

Compound: Dimaprit (MeSH D017259)
